Germ cell development enabled by ambra1b and stat3 Drer
GO-CAM causal activity model. Organism: Danio rerio.
Gene products: ambra1a, ambra1b, stat3

Activities:
1. activity of ambra1a [mutant phenotype: PMID 37106439]
   is causally upstream of or within gonad development [mutant phenotype: PMID 37106439]

2. activity of ambra1b [mutant phenotype: PMID 37106439]
   is causally upstream of or within gonad development [mutant phenotype: PMID 37106439]

3. activity of ambra1b [mutant phenotype: PMID 37106439]
   is causally upstream of or within germ cell development [mutant phenotype: PMID 37106439]

4. activity of stat3 [mutant phenotype: PMID 37106439]
   is causally upstream of or within germ cell development [mutant phenotype: PMID 37106439]
Other statements:
- ambra1b
- germ cell development
- molecular_function